PTPN5 (Homo sapiens): relations recorded in Comparative Toxicogenomics Database
Gene-to-gene relations here were derived automatically, often by joining two papers through a shared chemical. They need not mean that one gene acts on the other.

PTPN5 has its expression controlled by NOG [PMID 27188386].
PTPN5 is affected by Aflatoxin B2 alpha [PMID 30157460]; CGP 52608 [PMID 28238834]; N(alpha)-methyl-L-tryptophan [PMID 31054353]; acrylamide [PMID 32763439]; aflatoxin B1 [PMID 30157460]; atrazine [PMID 18585445]; belinostat [PMID 27188386]; benzo[a]pyrene [PMID 27901495]; bis(2-ethylhexyl) phthalate [PMID 31163220]; dorsomorphin [PMID 27188386]; entinostat [PMID 26272509, 27188386]; fulvestrant [PMID 31601247]; iron dichloride [PMID 35984750]; panobinostat [PMID 26272509, 27188386]; phenylmercury acetate [PMID 26272509, 27188386]; sodium arsenite [PMID 29301061]; trichostatin A [PMID 24935251, 26272509, 27188386]; valproic acid [PMID 23179753, 25979313, 26272509, 27188386]; vorinostat [PMID 27188386].
PTPN5 is in a complex with RORA.